MIOS+SEC13+SEH1L+WDR24+WDR59
Organism: Homo sapiens
Identifier: complex of P55735_Q6PJI9_Q96EE3_Q96S15_Q9NXC5

Regulation collected from pathway and interaction resources:
SESN1 (Sestrin-1) inhibits MIOS+SEC13+SEH1L+WDR24+WDR59 [SIGNOR; PMID 25457612]
SESN2 (Sestrin-2) inhibits MIOS+SEC13+SEH1L+WDR24+WDR59 [SIGNOR; PMID 25457612]
SESN3 (Sestrin-3) inhibits MIOS+SEC13+SEH1L+WDR24+WDR59 [SIGNOR; PMID 25457612]

Intercellular roles and location: intracellular